ALO1, D-arabinono-1,4-lactone oxidase (Saccharomyces cerevisiae S288c)
============================================================

Lipid-related gene in the LIPID MAPS Proteome Database (LMP006839). Gene ID 854888. UniProt P54783.

Synonyms: -
EC Number: 1.1.3.37
Catalytic Activity: D-arabinono-1,4-lactone + O(2) = dehydro-D- arabinono-1,4-lactone + H(2)O(2).
Cofactor: Name=FAD; Xref=ChEBI:CHEBI:57692;
Function: Can oxidize L-gulono-1,4-lactone as well as D-arabinono- 1,4-lactone and L-galactono-1,4-lactone.
Pathway: Cofactor biosynthesis; D-erythroascorbate biosynthesis; dehydro-D-arabinono-1,4-lactone from D-arabinose: step 2/2.
Ptm: The N-terminus is blocked.
Similarity: Belongs to the oxygen-dependent FAD-linked oxidoreductase family
Similarity: Belongs to the oxygen-dependent FAD-linked oxidoreductase family. {ECO:0000305}.
Similarity: Contains 1 FAD-binding PCMH-type domain
Similarity: Contains 1 FAD-binding PCMH-type domain. {ECO:0000255 PROSITE-ProRule:PRU00718}.
Subcellular Location: Mitochondrion membrane. Note=Membrane- embedded.
BioCyc pathways: dehydro-D-arabinono-1,4-lactone biosynthesis
GO function: D-arabinono-1,4-lactone oxidase activity (IDA); UDP-N-acetylmuramate dehydrogenase activity (IEA); flavin adenine dinucleotide binding (IEA)
GO process: cellular response to oxidative stress (IMP); dehydro-D-arabinono-1,4-lactone biosynthetic process (IMP)
GO component: integral component of mitochondrial outer membrane (IDA); mitochondrion (IDA)
Domains: ALO; CO dehydrogenase flavoprotein-like, FAD-binding, subdomain 2; FAD linked oxidase, N-terminal; FAD-binding, type 2; FAD-binding, type 2, subdomain 1; FAD_lactone_oxidase; LGO_GLO; Oxy_OxRdtase_FAD_BS